RHEA:11652: undecaprenyl-phosphate galactose phosphotransferase

Enzyme classification: EC 2.7.8.6, undecaprenyl-phosphate galactose phosphotransferase
Equation: di-trans,octa-cis-undecaprenyl phosphate + UDP-alpha-D-galactose = alpha-D-galactosyl-di-trans,octa-cis-undecaprenyl diphosphate + UMP
Participants:
- di-trans,octa-cis-undecaprenyl phosphate [ditrans,polycis-undecaprenyl phosphate(2−)]: CHEBI:60392; formula C55H89O4P, charge -2; SMILES CC(C)=CCC/C(C)=C/CC/C(C)=C/CC/C(C)=C\CC/C(C)=C\CC/C(C)=C\CC/C(C)=C\CC/C(C)=C\CC/C(C)=C\CC/C(C)=C\CC/C(C)=C\COP(=O)([O-])[O-]
- UDP-alpha-D-galactose [UDP-α-D-galactose(2−)]: CHEBI:66914; formula C15H22N2O17P2, charge -2; SMILES O=c1ccn([C@@H]2O[C@H](COP(=O)([O-])OP(=O)([O-])O[C@H]3O[C@H](CO)[C@H](O)[C@H](O)[C@H]3O)[C@@H](O)[C@H]2O)c(=O)[nH]1
- alpha-D-galactosyl-di-trans,octa-cis-undecaprenyl diphosphate [α-D-galactosyl ditrans,octacis-undecaprenyl diphosphate(2−)]: CHEBI:138733; formula C61H100O12P2, charge -2; SMILES CC(C)=CCC/C(C)=C/CC/C(C)=C/CC/C(C)=C\CC/C(C)=C\CC/C(C)=C\CC/C(C)=C\CC/C(C)=C\CC/C(C)=C\CC/C(C)=C\CC/C(C)=C\COP(=O)([O-])OP(=O)([O-])O[C@H]1O[C@H](CO)[C@H](O)[C@H](O)[C@H]1O
- UMP [uridine 5'-monophosphate(2−)]: CHEBI:57865; formula C9H11N2O9P, charge -2; SMILES O=c1ccn([C@@H]2O[C@H](COP(=O)([O-])[O-])[C@@H](O)[C@H]2O)c(=O)[nH]1
Reaction SMILES (left to right): CC(C)=CCC/C(C)=C/CC/C(C)=C/CC/C(C)=C\CC/C(C)=C\CC/C(C)=C\CC/C(C)=C\CC/C(C)=C\CC/C(C)=C\CC/C(C)=C\CC/C(C)=C\COP(=O)([O-])[O-].O=C1C=CN([C@@H]2O[C@H](COP(=O)([O-])OP(=O)([O-])O[C@H]3O[C@H](CO)[C@H](O)[C@H](O)[C@H]3O)[C@@H](O)[C@H]2O)C(=O)N1>>CC(C)=CCC/C(C)=C/CC/C(C)=C/CC/C(C)=C\CC/C(C)=C\CC/C(C)=C\CC/C(C)=C\CC/C(C)=C\CC/C(C)=C\CC/C(C)=C\CC/C(C)=C\COP(=O)([O-])OP(=O)([O-])O[C@H]1O[C@H](CO)[C@H](O)[C@H](O)[C@H]1O.O=C1C=CN([C@@H]2O[C@H](COP(=O)([O-])[O-])[C@@H](O)[C@H]2O)C(=O)N1
Status: approved, chemically balanced.
Gene Ontology function: GO:0047360 undecaprenyl-phosphate galactose phosphotransferase activity
Cross-references: MetaCyc 2.7.8.6-RXN; KEGG R01535

Enzymes curated in Swiss-Prot (1 proteins, 1 organisms):
- Salmonella typhimurium (strain LT2 / SGSC1412 / ATCC 700720): rfbP, Undecaprenyl-phosphate galactose phosphotransferase (P26406)

Literature: PMID:4291948, PMID:8626328
